The Immune Checkpoint Indoleamine 2,3-Dioxygenase Expression by Epstein–Barr Virus
Regulation of the Immune Checkpoint Indoleamine 2,3-Dioxygenase Expression by Epstein–Barr Virus. Leila Sawada, et al. Biomolecules. 2021 Dec;11(12):1792. PMC8699098, F1

Proposed mechanism of the IDO-specific contribution to immunosuppression in EBV(−) cancer and EBV(+) cancer. (A) During homeostasis, CTLs utilize tryptophan in order to eliminate cancer cells. The degradation of tryptophan generates Kyn, which negatively contributes to NKG2D regulation of expression in NK cells. (B) EBV has been reported to increase IDO expression in infected cells; therefore, Trp degradation is enhanced, and so is Kyn accumulation. As a result, a more significant immunosuppression status is established, since CTL responses are inhibited, and stronger inhibition of NKG2D in NK cells can be observed. In addition, MIC-A, a NKG2D ligand, has been reported to be downregulated in EBV-infected cancer cells through the TGF-β/c-myc pathway. In this model, the activation of the RIG-I pathway through EBER1, delivered by exosomes, directly regulates IDO expression in cancer cells and/or also activates the NF-kB pathway in them, inducing the production of TNF-α and IL-6, culminating in the upregulation of IDO. The increased IDO expression in cancer cells would exacerbate the immunosuppression by increasing Trp utilization and Kyn accumulation. IL-27 would also play a role in this scenario, contributing to the expression of both IDO and PD-L1; the latter IC receptor expression, PD-1, increases on CD8+T cells as Kyn accumulates in the microenvironment. The use of specific IDO inhibitors would have a greater impact on EBV-associated malignancies, since IDO expression is higher when compared to EBV(−) cases. Thick lines represent stronger activation/expression than thin lines (weaker activation/expression). EBV: Epstein–Barr virus; CTL: cytotoxic T cell; JAK3/STAT3: Janus-kinase-3/signal transducer and activator of transcription-3; KYN: kynurenine; MAPK: mitogen-activated protein kinase; MIC-A: MHC class I polypeptide-related sequence A; NF-κB: nuclear factor-κB; NKG2D: NKG2-D type II integral membrane protein; PD-1: programmed cell death protein; PD-L1: programmed death-ligand 1; TGF-β/c-myc: transforming growth factor β/c-myc; TRP: tryptophan.

Possible Homo sapiens genes, matched automatically to the figure's text: IDO1, MAPK8, MAPK9, MAPK10, KLRK1, MICA, TNF, IL6, PDCD1, RPL17, NFKB1, RIGI, MAPK1, MAPK3, MAPK11, MAPK12, MAPK13, MAPK14, IL27, TGFB1, TGFB2, TGFB3, MYC
